Phosphoenolpyruvate carboxylase (ppc, b3956, UniProt P00864); also called PEPC, PEPCase

Organism: Escherichia coli K-12 MG1655
EC: 4.1.1.31
General function: Involved in phosphoenolpyruvate carboxylase activity
Specific function: Through the carboxylation of phosphoenolpyruvate (PEP) it forms oxaloacetate, a four-carbon dicarboxylic acid source for the tricarboxylic acid cycle

Metabolites:
Carbon dioxide; Carbonic acid; Hydrogen ion; Inorganic phosphate; Oxalacetic acid; Phosphate; Phosphoenolpyruvic acid; Water

Gene Ontology:
Function: carbon-carbon lyase activity; carboxy-lyase activity; catalytic activity; lyase activity; phosphoenolpyruvate carboxykinase activity; phosphoenolpyruvate carboxylase activity
Process: acetyl-CoA catabolic process; acetyl-CoA metabolic process; carbon fixation; cellular metabolic process; coenzyme metabolic process; cofactor metabolic process; metabolic process; organic substance metabolic process; tricarboxylic acid cycle

References:
PMID 8265357, PMID 9278503, PMID 6086598, PMID 16738553, PMID 2677392, PMID 3889833, PMID 9927652, PMID 1551850, PMID 1765093, PMID 2016273, PMID 7490260